Ifit3: innate immunity interactions
Curated in InnateDB. Organism: Mus musculus.

- Ifit3 interacts with Cebpd (physical association; Ifit3 dna). chromatin immunoprecipitation array, macrophage, bone marrow, PMID 19270711
- Ifit3 interacts with Nfkb1 (transcriptional regulation; Ifit3 dna). electrophoretic mobility supershift assay, monocyte, ascites, PMID 21343618